Overall summary
Hypoxia/reoxygenation stress signals an increase in organic anion transporting polypeptide 1a4 (Oatp1a4) at the blood–brain barrier: relevance to CNS drug delivery. Brandon J Thompson, et al. J Cereb Blood Flow Metab. 2014 Apr;34(4):699-707. PMC3982098, F6

Overall summary. Data from this study show that targeting organic anion transporting polypeptide (Oatp) transporters during pathophysiologic stress may modify central nervous system (CNS) drug delivery. We propose that organic anion transporting polypeptide 1a4 (Oatp1a4) facilitates brain delivery of drugs that may exhibit efficacy in treatment of peripheral inflammatory pain or cerebral hypoxia such as statins and opioid peptide analgesics. The transforming growth factor-β (TGF-β) signaling pathway regulates Oatp1a4 functional expression via signaling mediated by TGF-β receptors (i.e., activin receptor-like kinase 5 (ALK5)). Targeting TGF-β receptors with small molecules (i.e., SB431542) may offer an opportunity to ‘control' Oatp1a4 expression/activity for optimization of CNS drug delivery.

Text mining of the figure suggests these Homo sapiens genes: TGFBR1, TGFB3, TGFB2, TGFB1
